Type: synthetic organic

Targets:
1. sphingosine kinase 1 [SPHK1] (inhibitor, inhibition; pIC50 5.0; human; PMID 28231433)
2. sphingosine kinase 2 [SPHK2] (inhibitor, inhibition, selective; pIC50 6.8; human; PMID 28231433)

Ligand: compound 27d [PMID: 28231433]